riboflavin kinase
KEGG ortholog K00861
Symbol: RFK, FMN1
EC: 2.7.1.26

Reactions catalysed
* ATP + Riboflavin <=> ADP + FMN (R00549)

Pathways
* Riboflavin metabolism (map00740)
* Metabolic pathways (map01100)
* Biosynthesis of secondary metabolites (map01110)
* Biosynthesis of cofactors (map01240)

Modules
* Riboflavin biosynthesis, fungi, GTP => riboflavin/FMN/FAD (M00911)

Functional classification
* Enzymes > 2. Transferases > 2.7  Transferring phosphorus-containing groups > 2.7.1  Phosphotransferases with an alcohol group as acceptor > 2.7.1.26  riboflavin kinase

Genes in model organisms
* Homo sapiens (human): RFK
* Mus musculus (house mouse): Rfk
* Drosophila melanogaster (fruit fly): Rfk
* Caenorhabditis elegans (nematode): rfk-1
* Saccharomyces cerevisiae (budding yeast): FMN1
* Bacillus subtilis subsp. subtilis 168: rbfK
* Rattus norvegicus (rat): Rfk-ps3, Rfk
* Danio rerio (zebrafish): rfk
* Schizosaccharomyces pombe (fission yeast): fmn1

Cross-references
* GO: 0008531

References
* Santos MA et al. Molecular characterization of FMN1, the structural gene for the monofunctional flavokinase of Saccharomyces cerevisiae. J Biol Chem 275:28618-24 (2000) doi:10.1074/jbc.M004621200
